Protein-N-terminal-L-Lysine (cpd36653) in ModelSEED biochemistry

formula C6H15N2OR, charge 2; SMILES *C(=O)[C@@H]([NH3+])CCCC[NH3+]

Synonyms: (2S)-2,6-diammoniohexanoyl; (2S)-2,6-diazaniumylhexanoyl; L-lysyl group; L-lysyl(2+); L-lysyl(2+) group; a [protein] N-terminal L-lysine; an N-terminal L-lysyl-[protein]

MetaCyc Protein-N-terminal-L-Lysine; ChEBI 65249

Consumed in:
- H+ + Charged-PHE-tRNAs + Protein-N-terminal-L-Lysine <=> PHE-tRNAs + L-phenylalanyl-L-lysyl-Protein (rxn44917)
- Charged-LEU-tRNAs + Protein-N-terminal-L-Lysine <=> LEU-tRNAs + L-leucyl-L-lysyl-Protein (rxn46385)